Pathway figure: Pathways of sphingolipid metabolism
Paper: From Molecules to the Clinic: Linking Schizophrenia and Metabolic Syndrome through Sphingolipids Metabolism. Rolando I. Castillo, et al. Front Neurosci. 2016;10:488. PMC5100552, F2

Caption: Pathways of sphingolipid metabolism. Sphingolipids have three major metabolic pathways: the de novo pathway coming from saturated fatty acids, the salvage pathway and the sphingomyelin pathway, all of which converge in ceramides.
